Organism: Homo sapiens
Category: Metabolic

Compounds and other labels in the diagram
Amino acids; Protein

Pathway: Tilactase Drug Metabolism (SMP0129171)